Molecular factors involved in cell migration
Recapitulation of molecular regulators of nuclear motion during cell migration. Alexandra Sneider, et al. Cell Adh Migr. 2019;13(1):50-62. PMC6527386, F1

Molecular factors involved in cell migration. Schematic illustration showing key molecules involved in cell migration at the nuclear envelope and cell boundary. The highlighted signaling pathway depicts the formation of lamellipodia via Arp2/3 (Right). Cdc42: Cell division control protein 42 homolog; WASP: Wiskott-Aldrich syndrome protein; WAVE: WASP-family Verprolin-Homologous Protein; Arp2/3: Actin-related protein 2/3. The cytoskeleton is anchored to the intranuclear lamina through LINC molecular complexes located in the nuclear membranes (Below). ONM: Outer nuclear membrane; PNS: Perinuclear space; INM: Inner nuclear membrane; KASH: Klarsicht-ANC-1-Syne-Homolog; SUN: Sad1p; UNC-84.

Text mining of the figure suggests these Homo sapiens genes: CDC42, RAC1, SUN2, SUN1
